Pathway figure: TRPV1-CNTF signaling cascade in PD
Paper: Role of Astrocytic Dysfunction in the Pathogenesis of Parkinson's Disease Animal Models from a Molecular Signaling Perspective. Lucas Udovin, et al. Neural Plast. 2020;2020:1859431. PMC7029263, F2
Text mining of the figure suggests these Homo sapiens genes: TRPV1, CNTF, STAT3

Caption: TRPV1-CNTF signaling cascade in PD. Capsaicin-mediated stimulation of TRPV1 through activation of CNTFRα and the STAT pathway increases dopaminergic neuron viability in PD rat models. Activation of TRPV1 has also been associated with a reduced expression of the proinflammatory cytokines and reactive oxygen species/reactive nitrogen species in a PD rat model. TRPV1: transient receptor potential vanilloid 1 channel; CNTFRα: ciliary neurotrophic factor receptor α subunit.
